Relations of Homo sapiens NAT8 in Comparative Toxicogenomics Database, through Pathway Commons
Pathway Commons computed the links between genes from records about chemicals. Many just mean that two genes share a chemical or a treatment in the cited papers.

NAT8 is affected by 17beta-estradiol [PMID 20106945]; CGP 52608 [PMID 28238834]; N-Acetyl-S-(1,2-dichlorovinyl)-cysteine [PMID 16844155]; aflatoxin B1 [PMID 20106945, 21632981, 21641981, 27153756]; amphotericin B [PMID 28534445]; arecoline [PMID 17682004]; benzo[a]pyrene [PMID 20106945, 21632981, 22316170, 27901495, 32417428]; calcitriol [PMID 27107558]; cisplatin [PMID 27392435]; copper(II) sulfate [PMID 19549813]; coumarin [PMID 35688186]; cyclosporin A [PMID 20106945, 25562108, 27989131]; paracetamol [PMID 21420995]; phenobarbital [PMID 19136022, 19159669]; quercetin [PMID 21632981]; sodium arsenite [PMID 29301061]; tris(2-butoxyethyl) phosphate [PMID 29024780]; urethane [PMID 28818685]; valproic acid [PMID 29154799]; zoledronic acid [PMID 24714768].
NAT8 is in a complex with RORA.